MIBiG BGC0000317: cephalosporin C

Organism: Acremonium chrysogenum ATCC 11550 (NCBI taxon 857340)
Biosynthetic class: NRPS, Type I
Locus: JPKY01000002.1, positions 71175-98055
Annotation: completeness unknown, quality questionable, entry retired (Entry is spread over multiple contigs).

Compounds
- cephalosporin C: C16H21N3O8S, 415.1049 Da; SMILES CC(=O)OCC1=C(N2C(SC1)C(NC(=O)CCCC(N)C(O)=O)C2=O)C(O)=O; database ids npatlas:NPA09329, pubchem:65536, chemspider:58980

Genes, in cluster order
- ACRE_003200 (KFH48645.1; 482 aa, - strand): putative transporter -like protein. predicted role: transport
- ACRE_003210 (KFH48713.1; 642 aa, - strand): Isopenicillin N epimerase component-like protein. predicted role: biosynthetic; domain order AMP-binding
- ACRE_003220 (KFH48581.1; 383 aa, + strand): Isopenicillin N epimerase component-like protein. predicted role: biosynthetic, additional
- ACRE_003230 (KFH48817.1; 338 aa, - strand): Isopenicillin N synthase-like protein. predicted role: biosynthetic, additional; domains 2OG-FeII_Oxy
- ACRE_003240 (KFH48607.1; 3755 aa, + strand): N-like protein. predicted role: biosynthetic; domain order AMP-binding - PCP - Condensation_DCL - AMP-binding - PCP - Condensation_LCL - AMP-binding - PCP - Epimerization - Thioesterase
- ACRE_003250 (KFH48730.1; 348 aa, + strand): D-lactate dehydrogenase-like protein. predicted role: biosynthetic, additional
- ACRE_003260 (KFH48706.1; 561 aa, - strand): putative MFS-type transporter-like protein. predicted role: transport
- KFH44961.1 (ACRE_042780): hypothetical protein
- KFH44925.1 (ACRE_042790): Acetyl-CoA--deacetylcephalosporin C acetyltransferase-like protein

Assembly line
Modules named Unk have no recorded position, so they may be out of order or listed twice.
Module Unk01 on ACRE_003240 (NRPS type1): adenylation selecting 2-aminoadipic acid
Module Unk02 on ACRE_003240 (NRPS type1): adenylation selecting cysteine
Module Unk03 on ACRE_003240 (NRPS type1): adenylation selecting valine

References: PMID 25291769, PMID 23135477